Pathway figure: Algorithm for the management of EGFR-mutated non-small-cell lung cancer (NSCLC)
Paper: Management of EGFR-mutated non-small-cell lung cancer: practical implications from a clinical and pathology perspective. M. Cabanero, et al. Curr Oncol. 2017 Apr;24(2):111-119. PMC5407862, F2
Candidate Homo sapiens genes, from OCR of the figure and alias matching: PDCD1, CD274, EGFR

Caption: Algorithm for the management of EGFR-mutated non-small-cell lung cancer (NSCLC). Molecular testing is recommended at multiple points along the treatment pathway for this patient population. Additional challenges arise because of the known benefits of treating oligometastatic disease, especially in the brain, and treating beyond classical radiologic progression. Clinical trials should be considered at all steps along the treatment path. aIf oligo-progression (such as isolated brain metastasis) occurs, consider local therapy and continuation of tyrosine kinase inhibitor. bRe-biopsy currently required. Biopsy of growing lesion is recommended if possible. Testing can be performed on histology or cytology cell block. Consider testing plasma free DNA as an alternative if clinically available. cClinical trials are preferred at all treatment steps, if available. EGFR = epidermal growth factor receptor; TKI = tyrosine kinase inhibitor.
